Citrate cycle (TCA cycle) in an organism that the file does not name
Subsystem of OptFlux repository model iCyn731, a genome-scale metabolic model of an organism that the file does not name. It holds 3 reactions and 2 genes.
The model file names no subsystems; reactions are grouped by the subsystem or pathway that their identifiers have in BiGG, VMH, KEGG or MetaCyc, so a group may be only a fragment of its pathway.

1. Citrate synthase, EC 2.3.3.1
   Oxaloacetate + H2O + Acetyl-CoA => H+ + CoA + Citrate  (cytosol)
   Genes: Cyan7425_1665

2. (S)-Malate hydro-lyase, EC 4.2.1.2
   L-Malate <=> H2O + Fumarate  (cytosol)
   Genes: Cyan7425_2731

3. Succinate:CoA ligase (ADP-forming), EC 6.2.1.5
   ATP + CoA + Succinate <=> ADP + Phosphate + Succinyl-CoA  (cytosol)